microRNA: hsa-miR-4783-5p
Species: Mus musculus
Database: miRTarBase
Content: experimentally tested microRNA to target interactions; genes are those of the organism named

Weak evidence from HITS-CLIP聽, PMID 24038734 (3):
Scn1a, Slfn5, Tmppe
